D-Gluconic acid sodium salt (cpd30646) in ModelSEED biochemistry

Formed in:
- D-Gluconic acid sodium salt [inside] <=> D-Gluconic acid sodium salt [outside] (rxn39222)